# beta-Oxidation, acyl-CoA synthesis
KEGG module M00086
Class: Pathway modules > Lipid metabolism > Fatty acid metabolism

## Reaction steps
1. Hexadecanoic acid => Palmitoyl-CoA. ATP + Hexadecanoic acid + CoA <=> AMP + Palmitoyl-CoA + Diphosphate (R01280, EC 6.2.1.3); catalysed by long-chain-fatty-acid---CoA ligase (ACSL, fadD, K01897), long-chain-fatty-acid---CoA ligase (ACSBG, K15013), long-chain-fatty-acid---CoA ligase (fadD13, K28161). Genes: human ACSL1, ACSL3, ACSL4, ACSL6, ACSL5, ACSBG1, ACSBG2; budding yeast FAA2, FAA3, FAA4, FAA1; Arabidopsis LACS2, LACS3, LACS9, LACS8, LACS1, LACS6, AAE16, AT4G11030, AAE15, LACS4, LACS7; E. coli fadD.

## Required orthologs, block by block
1. long-chain-fatty-acid---CoA ligase (ACSL, fadD, K01897) or long-chain-fatty-acid---CoA ligase (ACSBG, K15013) or long-chain-fatty-acid---CoA ligase (fadD13, K28161)

## Logical definition
K01897,K15013,K28161

## Organisms with the complete set
8847 genomes: Bacteria 7366, Animals 793, Archaea 236, Fungi 204, Plants 180, Protists 68
Including Homo sapiens (human), Mus musculus (house mouse), Drosophila melanogaster (fruit fly), Caenorhabditis elegans (nematode), Saccharomyces cerevisiae (budding yeast), Arabidopsis thaliana (thale cress), Escherichia coli K-12 MG1655, Bacillus subtilis subsp. subtilis 168

## Pathways
Fatty acid biosynthesis (map00061)
Fatty acid degradation (map00071)
Metabolic pathways (map01100)
Fatty acid metabolism (map01212)
